Purine nucleotide biosynthesis in Salmonella dublin (strain CT_02021853)

Class: Purine metabolism

Regulator: HTH-type transcriptional repressor PurR, gene purR (SeD_A1913), UniProt B5FIH3
  Function: Is the main repressor of the genes involved in the de novo synthesis of purine nucleotides, regulating purB, purC, purEK, purF, purHD, purL, purMN and guaBA expression. PurR is allosterically activated to bind its cognate DNA by binding the purine corepressors, hypoxanthine or guanine, thereby effecting transcription repression.
